Data on one enzyme class from the literature (BRENDA) (part 5 of 5)
Substrates and products in Musa x paradisiaca: 2-aminophenol + H2O2 -> ? [Yadav 2010]; 3,4-dichloroaniline + H2O2 -> ? [Yadav 2010]; 3-aminophenol + H2O2 -> ? [Yadav 2010]; 3-anisidine + H2O2 -> ? [Yadav 2010]; 4-aminobenzoic acid + H2O2 -> ? [Yadav 2010]; 4-aminophenol + H2O2 -> ? [Yadav 2010]; 4-anisidine + H2O2 -> ? [Yadav 2010]; 4-chloroaniline + H2O2 -> 4-chloronitrosobenzene + H2O [Yadav 2010]; 4-toluidine + H2O2 -> ? [Yadav 2010]; 4-chloroaniline + chloride + H2O2 -> ? [Yadav 2013]; monochlorodimedone + chloride + H2O2 -> dichlorodimedone + H2O [Yadav 2013]; pyrogallol + chloride + H2O2 -> ? [Yadav 2013]; epoxidations of indene, styrene, 2-chlorostyrene, 3-chlorostyrene, 4-chlorostyrene, 4-bromostyrene, and naphthalene using Musa paradisiaca plant juice chloroperoxidase in the presence of H2O2 and t-butyl peroxide as oxidants. The yield of styrene oxide in the presence of H2O2 is 44%. The relative affinities of the enzyme for these substrates are in the following order: styrene < 4-chlorostyrene < 3-chlorostyrene < 2-chlorostyrene. Epoxidation by heme chloroperoxidase is the most convenient and promising enzymatic process [Yadav 2019]
Cofactors in Musa x paradisiaca: heme [Yadav 2013, Yadav 2019]
Inhibitors (-) in Musa x paradisiaca: azide [Yadav 2013]
KM in Musa x paradisiaca: 154 mM for H2O2 (pH 4.4, 30°C) [Yadav 2010]; 770 mM for 4-chloroaniline (pH 4.4, 30°C) [Yadav 2010]; 0.02 mM for monochlorodimedone (in 50 mM phosphate buffer pH 2.75 at 30°C, with 20 mM KCl) [Yadav 2013]; 0.089 mM for pyrogallol (in 50 mM phosphate buffer pH 2.75 at 30°C, with 20 mM KCl) [Yadav 2013]; 0.12 mM for H2O2 (in 50 mM phosphate buffer pH 2.75 at 30°C, with 20 mM KCl) [Yadav 2013]; steady-state kinetic analysis of epoxidation reactions, detailed overview. Michaelis-Menten and double reciprocal plots for enzymatic epoxidation of indene in the presence of H2O2 using variable indene or t-butyl peroxide concentration [Yadav 2019]
kcat in Musa x paradisiaca: 1.64 s-1 for monochlorodimedone (in 50 mM phosphate buffer pH 2.75 at 30°C, with 20 mM KCl) [Yadav 2013]; 26.56 s-1 for pyrogallol (in 50 mM phosphate buffer pH 2.75 at 30°C, with 20 mM KCl) [Yadav 2013]
kcat/KM in Musa x paradisiaca: 82 mM-1 s-1 for monochlorodimedone (in 50 mM phosphate buffer pH 2.75 at 30°C, with 20 mM KCl) [Yadav 2013]; 298.4 mM-1 s-1 for pyrogallol (in 50 mM phosphate buffer pH 2.75 at 30°C, with 20 mM KCl) [Yadav 2013]
Specific activity in Musa x paradisiaca: 0.27 µmol/min/mg (crude enzyme, at pH 2.75 and 30°C) [Yadav 2013]; 2.25 µmol/min/mg (after 8.33fold purification, at pH 2.75 and 30°C) [Yadav 2013]
Localisation in Musa x paradisiaca: extracellular [Yadav 2019]
Source tissue in Musa x paradisiaca: stem juice [Yadav 2010, Yadav 2013]
Subunits in Musa x paradisiaca: x * 43000, SDS-PAGE [Yadav 2013]
Molecular weight in Musa x paradisiaca: 43000 Da (x * 43000, SDS-PAGE) [Yadav 2013]
pH optimum in Musa x paradisiaca: 4.4 [Yadav 2010]; 3 [Yadav 2013]; 6.2 (epoxidation reaction) [Yadav 2019]
Temperature optimum in Musa x paradisiaca: 30 °C [Yadav 2010]; 25 °C [Yadav 2013]; 25 °C (epoxidation reaction) [Yadav 2019]
pH stability in Musa x paradisiaca: 2.5-6 (at pH 2.75 it loses 85% activity in 1 h, and it is completely inactivated in 24 h. At pH 4.4, the enzyme also loses activity with time and is completely inactivated after 2.5 h. However, the enzyme exposed to pH 6.0 has low activity but it remains constant for 24 h) [Yadav 2013]
Purification in Musa x paradisiaca: ultrafiltration and DEAE cellulose column chromatography [Yadav 2013]
Application in Musa x paradisiaca: synthesis (Musa paradisiaca plant juice chloroperoxidase is a potential biocatalyst for organic epoxidation reactions) [Yadav 2019]
Substrates and products in Streptomyces toyocaensis: monochlorodimedone + Cl- + H2O2 <=> dichlorodimedone + H2O [Marshall 1996]
Cofactors in Streptomyces toyocaensis: heme (enzyme contains an iron-heme group) [Marshall 1996]
Inhibitors (-) in Streptomyces toyocaensis: azide [Marshall 1996]
KM in Streptomyces toyocaensis: 57.3 mM for Cl- [Marshall 1996]
Subunits in Streptomyces toyocaensis: dimer (2 * 42882, ESI-MS after SDS-PAGE) [Marshall 1996]
Molecular weight in Streptomyces toyocaensis: 42882 Da (2 * 42882, ESI-MS after SDS-PAGE) [Marshall 1996]; 109000 Da (gel filtration) [Marshall 1996]
pH optimum in Streptomyces toyocaensis: 4.5 [Marshall 1996]
Substrates and products in Leptoxyphium fumago ATCC 16373: azure B + Cl- + H+ + H2O2 -> ? + 2 H2O (70.4% efficiency) [Zhang 2016]; gentian violet + Cl- + H+ + H2O2 -> ? + 2 H2O (96.5% efficiency) [Zhang 2016]; methyl orange + Cl- + H+ + H2O2 -> ? + 2 H2O (98.1% efficiency) [Zhang 2016]; formation and protonation of compound X, a hypochlorite heme adduct intermediate existing during CPO-catalyzed halide-dependent reactions, significantly lowers the reaction barrier and increases the efficiency of CPO-catalyzed orange G degradation [Zhang 2016]; nuclear fast red + Cl- + H+ + H2O2 -> ? + 2 H2O (96.7% efficiency) [Zhang 2016]
Substrates and products in Bazzania trilobata: isoplagiochin C + Cl- + H2O2 -> ? (incorporation of 1-6 chlorine atoms) [Speicher 2003]; monochlorodimedone + Br- + H2O2 -> monobromo-monochlorodimedone + H2O [Speicher 2003]; monochlorodimedone + Cl- + H2O2 -> dichlorodimedone + H2O [Speicher 2003]
Substrates and products in Leptoxyphium fumago DSM 1256: monochlorodimedone + chloride + H2O2 -> dichlorodimedone + H2O [Buchhaupt 2011]

Enzyme: EC 1.11.1.10: chloride peroxidase.
Protein in Musa x paradisiaca: studied in [Yadav 2010, Yadav 2013, Yadav 2019]
Names used in Musa x paradisiaca: chloroperoxidase [Yadav 2013, Yadav 2019]; CPO [Yadav 2013, Yadav 2019]
Protein in Streptomyces toyocaensis: studied in [Marshall 1996]
Protein in Leptoxyphium fumago ATCC 16373: studied in [Zhang 2016]
Protein in Bazzania trilobata: studied in [Speicher 2003]
Names used in Bazzania trilobata: chloroperoxidase [Speicher 2003]
Protein in Leptoxyphium fumago DSM 1256: synonym Leptoxyphium fumago [Buchhaupt 2011]; A0A0A7RMU1 (isoform CPO2) [Buchhaupt 2015]
Protein in Aspergillus niger: studied in [Lai 2009a]
Names used in Aspergillus niger: chloroperoxidase [Lai 2009a]
Protein in Leptoxyphium fumago 98362: studied in [Longoria 2010]

References:
[Marshall 1996] Marshall, G.C.; Wright, G.D. Purification and characterization of two haloperoxidases from the glycopeptide antibiotic producer Streptomyces toyocaensis NRRL 15009 (1996), Biochem. Biophys. Res. Commun., 219, 580-583.
[Speicher 2003] Speicher, A.; Heisel, R.; Kolz, J. First detection of a chloroperoxidase in bryophytes (2003), Phytochemistry, 62, 679-682.
[Longoria 2010] Longoria, A.M.; Hu, H.; Vazquez-Duhalt, R. Enzymatic synthesis of semiconductor polymers by chloroperoxidase of Caldariomyces fumago (2010), Appl. Biochem. Biotechnol., 162, 927-934.
[Lai 2009a] Lai, W.; Chen, H.; Cho, K.B.; Shaik, S. Effects of Substrate, Protein Environment, and Proximal Ligand Mutation on Compound I and Compound 0 of Chloroperoxidase (2009), J. Phys. Chem. A, 113, 11763-11771.
[Yadav 2010] Yadav, P.; Sharma, J.; K. Singh, V.; Yadav, K. N-Oxidation of arylamines to nitrosobenzenes using chloroperoxidase purified from Musa paradisiaca stem juice (2010), Biocatal. Biotransform., 28, 222-226.
[Buchhaupt 2011] Buchhaupt, M.; Ehrich, K.; Huettmann, S.; Guder, J.; Schrader, J. Over-expression of chloroperoxidase in Caldariomyces fumago (2011), Biotechnol. Lett., 33, 2225-2231.
[Yadav 2013] Yadav, P.; Yadav, M.; Yadav, K.; Sharma, J.; Singh, V. Purification of chloroperoxidase from Musa paradisiaca stem juice (2013), Int. J. Chem. Kinetics, 45, 92-100.
[Zhang 2016] Zhang, R.; He, Q.; Huang, Y.; Wang, X. Spectroscopic and QM/MM investigations of chloroperoxidase catalyzed degradation of orange G (2016), Arch. Biochem. Biophys., 596, 1-9 .
[Buchhaupt 2015] Buchhaupt, M.; Huettmann, S.; Sachs, C.C.; Bormann, S.; Hannappel, A.; Schrader, J. Caldariomyces fumago DSM1256 contains two chloroperoxidase genes, both encoding secreted and active enzymes (2015), J. Mol. Microbiol. Biotechnol., 25, 237-243 .
[Yadav 2019] Yadav, P.; Khare, S.; Sharma, S. Kinetics of epoxidation by a Musa paradisiaca chloroperoxidase (2019), Int. J. Chem. Kinetics, 51, 602-609 .